EIF2AK2 (eukaryotic translation initiation factor 2 alpha kinase 2)
Homo sapiens, TRRUST v2

Content: regulatory links found by sentence-based text mining and checked by hand

Targets, direction not stated (2):
- CD4 (CD4 molecule): PMID 8995707
- IRS2 (insulin receptor substrate 2): PMID 20685959
